NADH dehydrogenase [ubiquinone] flavoprotein 1, mitochondrial (gene NDUFV1, UniProt P49821, HMDBP00186, locus 11q13); also called CI-51kD, Complex I-51kD, NADH dehydrogenase flavoprotein 1, NADH-ubiquinone oxidoreductase 51 kDa subunit

Organism: Homo sapiens
EC: 7.1.1.2
Location: Peripheral membrane protein; Mitochondrion inner membrane; Matrix side
General function: Involved in NADH dehydrogenase (ubiquinone) activity
Specific function: Core subunit of the mitochondrial membrane respiratory chain NADH dehydrogenase (Complex I) that is believed to belong to the minimal assembly required for catalysis. Complex I functions in the transfer of electrons from NADH to the respiratory chain. The immediate electron acceptor for the enzyme is believed to be ubiquinone (By similarity).
Domains: Complex1_51K (PF01512), NADH_4Fe-4S (PF10589), SLBB (PF10531)

Reactions:
NADH+acceptor = NAD+reduced acceptor (experimental data)

Associated metabolites:
Flavin mononucleotide; NAD; NADH; Sulfide; Fe2+; FAD; QH2; Ubiquinone-1; Ubiquinone-2; Ubiquinol 8; Coenzyme Q10; QH(2)

Pathways:
Alzheimer disease (map05010); Huntington disease (map05016); Oxidative phosphorylation (map00190); Parkinson disease (map05012)

Gene Ontology:
Biological process: mitochondrial electron transport, NADH to ubiquinone; small molecule metabolic process
Cellular component: mitochondrial respiratory chain complex I
Function: nucleotide binding; fmn binding; 4 iron, 4 sulfur cluster binding; metal cluster binding; nadh dehydrogenase (ubiquinone) activity; iron-sulfur cluster binding; nadh dehydrogenase (quinone) activity; binding; nad or nadh binding; nadh dehydrogenase activity; oxidoreductase activity, acting on nadh or nadph; catalytic activity; oxidoreductase activity
Molecular function: NADH dehydrogenase (ubiquinone) activity; FMN binding; 4 iron, 4 sulfur cluster binding; metal ion binding; NAD binding
Process: oxidation reduction; metabolic process

References:
PMID 15489334, PMID 10931946, PMID 12611891, PMID 11349233, PMID 9892733, PMID 9571201, PMID 1478657, PMID 8288251, PMID 10080174